Tetrahydrofolate interconversion in Shewanella woodyi (strain ATCC 51908 / MS32)

Class: One-carbon metabolism

Member: Formate--tetrahydrofolate ligase, gene fhs (Swoo_4339), UniProt B1KJC0, EC 6.3.4.3
  (6S)-5,6,7,8-tetrahydrofolate + formate + ATP = (6R)-10-formyltetrahydrofolate + ADP + phosphate [RHEA:20221]
  Evidence for the pathway: by sequence model
Member: Bifunctional protein FolD, gene folD (Swoo_3115), UniProt B1KLT9, EC 1.5.1.5, 3.5.4.9
  (6R)-5,10-methylene-5,6,7,8-tetrahydrofolate + NADP(+) = (6R)-5,10-methenyltetrahydrofolate + NADPH [RHEA:22812]
  (6R)-5,10-methenyltetrahydrofolate + H2O = (6R)-10-formyltetrahydrofolate + H(+) [RHEA:23700]
  Evidence for the pathway: by sequence model
Member: Serine hydroxymethyltransferase, gene glyA (Swoo_1380), UniProt B1KJJ9, EC 2.1.2.1
  (6R)-5,10-methylene-5,6,7,8-tetrahydrofolate + glycine + H2O = (6S)-5,6,7,8-tetrahydrofolate + L-serine [RHEA:15481]
  Cofactors: pyridoxal 5'-phosphate
  Location: Cytoplasm
  Evidence for the pathway: by sequence model
